Candidate Homo sapiens genes, from OCR of the figure and alias matching: TRPV1, DBH, COMT, PIEZO2
Candidate Mus musculus genes, from OCR of the figure and alias matching: Trpv1, Dbh, Comt, Piezo2, gs, Gs

Caption: Mechanism of skin dopaminergic sensory modulation. The left schema represents dopaminergic signalling (white arrow) between nerve endings (green) and melanocytes (yellow) in structure of the epithelial skin. The right schema shows tyrosinase cascade in melanocytes, metabolism of L-dopa in extracellular space (pink) in the skin and presumed CREB-dependent gene modulation pathway from nerve endings to neuronal soma of primary sensory neurons, following dopaminergic D1 receptor activation. Tyrosinase activity is different among races or ethnicity (genetic status) and environment (stimulation status). A red arrow with TRPV1 and a white arrow with Piezo2 indicate up-regulation and down regulation, respectively. TRPV1 and Piezo2 are not always co-expressed although we draw both in the same neuronal soma. AADC, Aromatic L-amino acid decarboxylase; αMSH, α-Melanocyte stimulating hormone; COMT, catechol-O-methyltransferase; DBH, dopamine-β-hydroxylase; MAO, monoamine oxidase A; HVA, homovanillic acid; UVB, ultraviolet B.
Paper: Cutaneous pigmentation modulates skin sensitivity via tyrosinase-dependent dopaminergic signalling. Kentaro Ono, et al. Sci Rep. 2017;7:9181. PMC5569050, F5
Pathway figure: Mechanism of skin dopaminergic sensory modulation
